Gene cluster studied by experiment.
Organism: Bacteroides ovatus
Genome: DS264579.1, 174339-188331
Loci: BACOVA_02740 - BACOVA_02745
Evidence: affinity gel electrophoresis, substrate binding assay, RNA-Seq
PMID: 31062073+32801182

Genes in order:

BACOVA_02740, 1-3972 (+): transcription factor, HTH_AraC,DBD-SUPERFAMILY + 0035607
BACOVA_02741, 4591-5406 (+): CAZyme, GH16
BACOVA_02742, 5427-8615 (+): transporter, TC 1.B.14.6.2
BACOVA_02743, 8627-10303 (+): transporter, TC 8.A.46.2.1
BACOVA_02744, 10324-11586 (+)
BACOVA_02745, 11699-13993 (+): CAZyme, GH3

Name of this entry: beta-glucan degradation locus of Bacteroides ovatus (PUL0125).